# ZFP1 (ZFP1 zinc finger protein)

Organism: Homo sapiens
Source: CollecTRI
Content: signed transcription factor to target gene interactions collected from curated and text-mined resources

Targets with no sign in the literature, counted as activated by default (1):
- SLC11A1 (solute carrier family 11 member 1): ExTRI; PMID 15506972
